tert (ZFIN:ZDB-GENE-080405-1)
GO-CAM causal activity model. Organism: Danio rerio.

Annotated activities:
- tert acts causally upstream of or within hemopoiesis [PMID 23349637]
- tert acts causally upstream of or within spermatogenesis [PMID 23349637]
- tert acts causally upstream of or within intestinal epithelial structure maintenance [PMID 23349637]
- tert acts causally upstream of or within telomere maintenance via telomerase [PMID 23744274]
- tert acts causally upstream of or within negative regulation of cellular senescence [PMID 26789415]
- tert acts causally upstream of or within erythrocyte maturation [PMID 18846223]
- tert has telomerase activity [PMID 18846223]
Other statements:
- tert (located in nucleus) [PMID 18157659]